Organism: Hamiltonella defensa subsp. Acyrthosiphon pisum (strain 5AT)

Sub-pathway: AMP from IMP
Step 1 of 2: Adenylosuccinate synthetase, gene purA (HDEF_0302), UniProt C4K3C2, EC 6.3.4.4
  IMP + L-aspartate + GTP = N(6)-(1,2-dicarboxyethyl)-AMP + GDP + phosphate + 2 H(+) [RHEA:15753]
  Cofactors: Mg(2+)
  Location: Cytoplasm
  Evidence for the pathway: by sequence model

Pathway: AMP biosynthesis via de novo pathway (purine metabolism) in Hamiltonella defensa subsp. Acyrthosiphon pisum (strain 5AT).
